3-aminobutanoyl-CoA transaminase
Rhea reaction RHEA:50936

Enzyme classification: EC 2.6.1.111, 3-aminobutanoyl-CoA transaminase
Equation: (3S)-3-aminobutanoyl-CoA + 2-oxoglutarate = acetoacetyl-CoA + L-glutamate
Participants:
- (3S)-3-aminobutanoyl-CoA [L-3-aminobutanoyl-CoA(3−)]: CHEBI:57366; formula C25H40N8O17P3S, charge -3; SMILES C[C@H]([NH3+])CC(=O)SCCNC(=O)CCNC(=O)[C@H](O)C(C)(C)COP(=O)([O-])OP(=O)([O-])OC[C@H]1O[C@@H](n2cnc3c(N)ncnc32)[C@H](O)[C@@H]1OP(=O)([O-])[O-]
- 2-oxoglutarate [2-oxoglutarate(2−)]: CHEBI:16810; formula C5H4O5, charge -2; SMILES O=C([O-])CCC(=O)C(=O)[O-]
- acetoacetyl-CoA [acetoacetyl-CoA(4−)]: CHEBI:57286; formula C25H36N7O18P3S, charge -4; SMILES CC(=O)CC(=O)SCCNC(=O)CCNC(=O)[C@H](O)C(C)(C)COP(=O)([O-])OP(=O)([O-])OC[C@H]1O[C@@H](n2cnc3c(N)ncnc32)[C@H](O)[C@@H]1OP(=O)([O-])[O-]
- L-glutamate [L-glutamate(1−)]: CHEBI:29985; formula C5H8NO4, charge -1; SMILES [NH3+][C@@H](CCC(=O)[O-])C(=O)[O-]
Reaction SMILES (left to right): C[C@H]([NH3+])CC(=O)SCCNC(=O)CCNC(=O)[C@H](O)C(C)(C)COP(=O)([O-])OP(=O)([O-])OC[C@H]1O[C@@H](N2C=NC3=C2N=CN=C3N)[C@H](O)[C@@H]1OP(=O)([O-])[O-].O=C([O-])CCC(=O)C(=O)[O-]>>CC(=O)CC(=O)SCCNC(=O)CCNC(=O)[C@H](O)C(C)(C)COP(=O)([O-])OP(=O)([O-])OC[C@H]1O[C@@H](N2C=NC3=C2N=CN=C3N)[C@H](O)[C@@H]1OP(=O)([O-])[O-].[NH3+][C@@H](CCC(=O)[O-])C(=O)[O-]
Status: approved, chemically balanced.
Cross-references: KEGG R11607; MetaCyc RXN-18379

Enzymes curated in Swiss-Prot (1 proteins, 1 organisms):
- Cloacimonas acidaminovorans (strain Evry): kat, 3-aminobutyryl-CoA aminotransferase (B0VH76; experimental; PMID:21826218)

Literature: PMID:21826218
